# Methylmalonate-semialdehyde dehydrogenase [acylating], mitochondrial (ALDH6B2, UniProt Q0WM29)

Organism: Arabidopsis thaliana
EC: 1.2.1.27

## Reactions catalysed
(S)-Methylmalonic acid semialdehyde + Water + NAD + Coenzyme A => Propionyl-CoA + NADH + Hydrogen Ion + Hydrogen carbonate